Pathway: L-proline biosynthesis
Organism: Vibrio alginolyticus

Class: Amino-acid biosynthesis

Sub-pathway: L-proline from L-glutamate 5-semialdehyde
Step 1 of 1: Pyrroline-5-carboxylate reductase, gene proC, UniProt P52053, EC 1.5.1.2
  L-proline + NADP(+) = (S)-1-pyrroline-5-carboxylate + NADPH + 2 H(+) [RHEA:14109]
  L-proline + NAD(+) = (S)-1-pyrroline-5-carboxylate + NADH + 2 H(+) [RHEA:14105]
  Location: Cytoplasm
  Function: Catalyzes the reduction of 1-pyrroline-5-carboxylate (PCA) to L-proline.
  Evidence for the pathway: by sequence model
